rraga (ZFIN:ZDB-GENE-030131-4083)
GO-CAM causal activity model. Organism: Danio rerio.

Annotated activities:
- rraga acts causally upstream of or within regulation of lysosome organization [PMID 26774477]
- rraga acts causally upstream of or within regulation of apoptotic cell clearance [PMID 26774477]
- rraga acts causally upstream of or within central nervous system myelination [PMID 30399334]